Organism: Papaver somniferum (Opium poppy)

Member: (13S,14R)-1,13-dihydroxy-N-methylcanadine 13-O-acetyltransferase AT1, gene AT1, UniProt I3PLR4, EC 2.3.1.285
  (13S,14R)-1,13-dihydroxy-N-methylcanadine + acetyl-CoA => (13S,14R)-13-O-acetyl-1-hydroxy-N-methylcanadine + CoA [RHEA:57384] PMID:25485687, PMID:27378283
  Evidence for the pathway: curator inference
Member: 3-O-acetylpapaveroxine carboxylesterase CXE1, gene CXE1, UniProt I3PLR2, EC 3.1.1.105
  3-O-acetylpapaveroxine + H2O => narcotine hemiacetal + acetate + H(+) [RHEA:57400] PMID:25485687, PMID:27378283
  Evidence for the pathway: curator inference
Member: 3-O-acetylpapaveroxine carboxylesterase CXE2, gene CXE2, UniProt A0A0A1EQ07, EC 3.1.1.105
  3-O-acetylpapaveroxine + H2O => narcotine hemiacetal + acetate + H(+) [RHEA:57400] PMID:25485687
  Evidence for the pathway: curator inference
Member: (S)-canadine synthase CYP719A21, gene CYP719A21, UniProt I3QBP4, EC 1.14.19.68
  (S)-tetrahydrocolumbamine + reduced [NADPH--hemoprotein reductase] + O2 => (S)-canadine + oxidized [NADPH--hemoprotein reductase] + 2 H2O + H(+) [RHEA:21456] PMID:24316226, PMID:27378283
  Cofactors: heme
  Location: Membrane; Single-pass membrane protein
  Evidence for the pathway: curator inference
Member: Protopine 6-monooxygenase, gene CYP82N3, UniProt L7X0L7, EC 1.14.14.98
  protopine + reduced [NADPH--hemoprotein reductase] + O2 = 6-hydroxyprotopine + oxidized [NADPH--hemoprotein reductase] + H2O + H(+) [RHEA:22644]
  Cofactors: heme
  Location: Endoplasmic reticulum membrane; Single-pass membrane protein
Member: Methyltetrahydroprotoberberine 14-monooxygenase, gene CYP82N4, UniProt L7X3S1, EC 1.14.14.97
  (S)-cis-N-methylcanadine + reduced [NADPH--hemoprotein reductase] + O2 = allocryptopine + oxidized [NADPH--hemoprotein reductase] + H2O + 2 H(+) [RHEA:23684] PMID:23313486
  (S)-cis-N-methylstylopine + reduced [NADPH--hemoprotein reductase] + O2 = protopine + oxidized [NADPH--hemoprotein reductase] + H2O + 2 H(+) [RHEA:76035] PMID:23313486
  (S)-cis-N-methyltetrahydrothalifendine + reduced [NADPH--hemoprotein reductase] + O2 = 7-hydroxy-8-methoxy-11-methyl-17,19-dioxa-11-azatetracyclo[12.7.0.0(4,9).0(16,20)]henicosa-1(21),4(9),5,7,14,16(20)-hexaen-2-one + oxidized [NADPH--hemoprotein reductase] + H2O + 2 H(+) [RHEA:76039]
  (S)-cis-N-methyltetrahydropalmatine + reduced [NADPH--hemoprotein reductase] + O2 = muramine + oxidized [NADPH--hemoprotein reductase] + H2O + 2 H(+) [RHEA:76043]
  Cofactors: heme
  Regulation: Repressed by cytochrome P450 inhibitors ketoconazole, metyrapone, prochloraz, ancymidol and cytochrome C.
  Location: Membrane; Single-pass membrane protein
  Function: Involved in the biosynthesis of the isoquinoline alkaloid sanguinarine (PubMed:23313486, Ref.2). Catalyzes the conversion of N-methylated protoberberine alkaloids N-methylstylopine and N-methylcanadine into protopine and allocryptopine, respectively (PubMed:23313486, Ref.2). Can also use (S)-cis-N-methyltetrahydrothalifendine and (S)-cis-N-methyltetrahydropalmatine as substrates (Ref.2).
  Evidence for the pathway: experimental (PMID:23313486)
Member: (13S,14R)-13-O-acetyl-1-hydroxy-N-methylcanadine 8-hydroxylase CYP82X1, gene CYP82X1, UniProt I3V6B7, EC 1.14.14.167
  (13S,14R)-13-O-acetyl-1-hydroxy-N-methylcanadine + reduced [NADPH--hemoprotein reductase] + O2 => (13S,14R)-13-O-acetyl-1,8-dihydroxy-N-methylcanadine + oxidized [NADPH--hemoprotein reductase] + H2O + H(+) [RHEA:57388] PMID:25485687, PMID:27378283
  Cofactors: heme
  Location: Membrane; Single-pass membrane protein
  Function: Cytochrome P450 involved in the biosynthesis of the benzylisoquinoline alkaloid noscapine (PubMed:25485687, PubMed:27378283, PubMed:29610307). Converts (13S,14R)-13-O-acetyl-1-hydroxy-N-methylcanadine to (13S,14R)-13-O-acetyl-1,8-dihydroxy-N-methylcanadine (PubMed:25485687, PubMed:27378283).
  Evidence for the pathway: curator inference
Member: (S)-1-hydroxy-N-methylcanadine 13-hydroxylase CYP82X2, gene CYP82X2, UniProt I3PLR0, EC 1.14.14.163
  (S)-1-hydroxy-N-methylcanadine + reduced [NADPH--hemoprotein reductase] + O2 => (13S,14R)-1,13-dihydroxy-N-methylcanadine + oxidized [NADPH--hemoprotein reductase] + H2O + H(+) [RHEA:57380] PMID:25485687, PMID:27378283
  Cofactors: heme
  Location: Membrane; Single-pass membrane protein
  Evidence for the pathway: curator inference
Member: (S)-N-methylcanadine 1-hydroxylase CYP82Y1, gene CYP82Y1, UniProt I3PLR1, EC 1.14.14.166
  (S)-cis-N-methylcanadine + reduced [NADPH--hemoprotein reductase] + O2 => (S)-1-hydroxy-N-methylcanadine + oxidized [NADPH--hemoprotein reductase] + H2O + H(+) [RHEA:57376] PMID:24324259, PMID:27378283
  Cofactors: heme
  Location: Membrane; Single-pass membrane protein
  Evidence for the pathway: curator inference
Member: Probable scoulerine-9-O-methyltransferase OMT2B, gene OMT2B, UniProt A0A2S1WBY6, EC 2.1.1.117
  (S)-scoulerine + S-adenosyl-L-methionine => (S)-tetrahydrocolumbamine + S-adenosyl-L-homocysteine + H(+) [RHEA:23808]
  Function: Methyltransferase involved in the biosynthesis of the benzylisoquinoline alkaloid noscapine (By similarity). Catalyzes the conversion of (S)-scoulerine to (S)-tetrahydrocolumbamine (By similarity). The heterodimers OMT2B-SOMT3 and OMT2B-6OMT do not possess 3-O-acetyl-4'-O-demethylpapaveroxine 4'-O-methyltransferase activity (PubMed:29723437).
  Evidence for the pathway: curator inference
Member: Probable scoulerine-9-O-methyltransferase OMT3B, gene OMT3B, UniProt A0A2S1WC15, EC 2.1.1.117
  (S)-scoulerine + S-adenosyl-L-methionine => (S)-tetrahydrocolumbamine + S-adenosyl-L-homocysteine + H(+) [RHEA:23808]
  Evidence for the pathway: curator inference
Member: Noscapine synthase SDR1, gene SDR1, UniProt I3PLR3, EC 1.1.1.415
  narcotine hemiacetal + NAD(+) => noscapine + NADH + H(+) [RHEA:57404] PMID:27378283
  Evidence for the pathway: curator inference
Member: Scoulerine-9-O-methyltransferase 1, gene SOMT1, UniProt I3V6A7, EC 2.1.1.117, 2.1.1.-, 2.1.1.89
  (S)-scoulerine + S-adenosyl-L-methionine => (S)-tetrahydrocolumbamine + S-adenosyl-L-homocysteine + H(+) [RHEA:23808] PMID:22535422, PMID:22653730
  (S)-tetrahydrocolumbamine + S-adenosyl-L-methionine => (S)-tetrahydropalmatine + S-adenosyl-L-homocysteine + H(+) [RHEA:22536] PMID:22535422
  (S)-norreticuline + S-adenosyl-L-methionine => (S)-norcodamine + S-adenosyl-L-homocysteine + H(+) [RHEA:22180] PMID:22535422
  (S)-reticuline + S-adenosyl-L-methionine => (S)-codamine + S-adenosyl-L-homocysteine + H(+) [RHEA:59532] PMID:22535422
  Function: Methyltransferase involved in the biosynthesis of the benzylisoquinoline alkaloid noscapine (PubMed:22535422, PubMed:22653730, PubMed:29610307). Catalyzes the conversion of (S)-scoulerine to (S)-tetrahydrocolumbamine (PubMed:22535422, PubMed:22653730). Can convert (S)-tetrahydrocolumbamine to tetrahydropalmatine (PubMed:22535422). Can convert (S)-norreticuline to (S)-norcodamine (PubMed:22535422). Can convert (S)-reticuline to (S)-codamine (PubMed:22535422). Substrate preference is (S)-scoulerine > (S)-tetrahydrocolumbamine > (S)-norreticuline > (S)-reticuline (PubMed:22535422).
  Evidence for the pathway: curator inference
Member: Scoulerine-9-O-methyltransferase 2, gene SOMT2, UniProt I3PLQ6, EC 2.1.1.117, 2.1.1.352
  (S)-scoulerine + S-adenosyl-L-methionine => (S)-tetrahydrocolumbamine + S-adenosyl-L-homocysteine + H(+) [RHEA:23808] PMID:22535422
  3-O-acetyl-4'-O-demethylpapaveroxine + (S)-S-adenosyl-L-methionine => 3-O-acetylpapaveroxine + S-adenosyl-L-homocysteine + H(+) [RHEA:57396] PMID:29723437
  Evidence for the pathway: curator inference
Member: Scoulerine-9-O-methyltransferase 3, gene SOMT3, UniProt I3PLQ7, EC 2.1.1.117
  (S)-scoulerine + S-adenosyl-L-methionine => (S)-tetrahydrocolumbamine + S-adenosyl-L-homocysteine + H(+) [RHEA:23808] PMID:22535422
  Evidence for the pathway: curator inference
Member: (S)-tetrahydroprotoberberine N-methyltransferase, gene TNMT, UniProt Q108P1, EC 2.1.1.122
  (S)-canadine + S-adenosyl-L-methionine = (S)-cis-N-methylcanadine + S-adenosyl-L-homocysteine [RHEA:12805] PMID:17389594
  (S)-stylopine + S-adenosyl-L-methionine = (S)-cis-N-methylstylopine + S-adenosyl-L-homocysteine [RHEA:75975] PMID:17389594
  (S)-tetrahydropalmatine + S-adenosyl-L-methionine = (S)-cis-N-methyltetrahydropalmatine + S-adenosyl-L-homocysteine [RHEA:76047] PMID:17389594
  Regulation: Inhibited by nickel, cobalt, calcium and magnesium.
  Location: Cytoplasm
  Evidence for the pathway: experimental (PMID:17389594)

Pathway: Alkaloid biosynthesis in Papaver somniferum (Opium poppy).
